GDI2: pathway-derived functional interactions
Reactome functional interaction network. Organism: Homo sapiens.

GDI2 is acted on by [catalysis] ALS2, ALS2CL, ANKRD27, CCZ1B, DENND1A, DENND1B, DENND1C, DENND2A, DENND3, DENND4A, DENND4B, DENND4C, DENND5A, DENND5B, DENND6A, DENND6B, GAPVD1, HPS1, HPS4, MADD, MON1A, RAB3GAP1, RAB3GAP2, RAB3IL1, RAB3IP, RABGEF1, RGP1, RIC1, RIN1, RIN2, RIN3, SBF1, SBF2, TRAPPC1, TRAPPC10, TRAPPC11, TRAPPC12, TRAPPC13, TRAPPC2L, TRAPPC3, TRAPPC4, TRAPPC5, TRAPPC6A, TRAPPC6B, TRAPPC8, TRAPPC9, YWHAE.
GDI2 is functionally linked, without direction, to [same complex] RAB10, RAB12, RAB13, RAB14, RAB18, RAB1A, RAB21, RAB27A, RAB31, RAB32, RAB35, RAB38, RAB39A, RAB3A, RAB5A, RAB6A, RAB7A, RAB8A, RAB9A.
GDI2 is functionally linked, without direction, to [same reaction] TRAPPC2B.